# STK24
Type: protein
Organism: Homo sapiens
Identifier: Q9Y6E0
Protein name: Serine/threonine-protein kinase 24

Curated causal relations that act on it:
STK24 (Serine/threonine-protein kinase 24) up-regulates STK24 by phosphorylation at Thr190 (DTQIKRNtFVGTPFW).
  Evidence (PMID 17046825; Homo sapiens, kidney): Inhibition of cell migration by autophosphorylated mammalian sterile 20-like kinase 3 (mst3) involves paxillin and protein-tyrosine phosphatase-pest.

PRKACA (cAMP-dependent protein kinase catalytic subunit alpha) acts, with unknown effect, on STK24 by phosphorylation at Thr18 (ALNKRRAtLPHPGGS).
  Evidence (PMID 10644707; Homo sapiens, HEK-293 cell, brain, kidney): Further experiments demonstrated that mst3b, but not mst3, was effectively phosphorylated by activation of cyclic amp-dependent protein kinase (pka) in both in vivo and in vitro assays. The mutation of thr-18 into ala in mst3b (t18a), a putative pka phosphorylation site that is absent in mst3, abolished its phosphorylation by pka.